Organism: Homo sapiens

Regulation collected from pathway and interaction resources:
CDK20 (Cyclin-dependent kinase 20) activates [this gene product] [HPRD, Kinexus, PhosphoSite, SIGNOR, iPTMnet, phosphoELM; PMID 16954377, 32732286, 15988018]
CDK7 (Cyclin-dependent kinase 7) acts on [this gene product] [HPRD, PhosphoPoint, PhosphoSite, iPTMnet, phosphoELM; PMID 10699974, 15988018]
[this gene product] ([this gene product]) activates [this gene product] [Kinexus, PhosphoSite, SIGNOR, iPTMnet, phosphoELM; PMID 10699974, 15988018]
FGFR3 (Fibroblast growth factor receptor 3) inhibits [this gene product] [PhosphoSite, REACH, SIGNOR; PMID 30782830]
PPP2CA (Serine/threonine-protein phosphatase 2A catalytic subunit alpha isoform) inhibits [this gene product] [SIGNOR; PMID 15988018]
PPP5C (Serine/threonine-protein phosphatase 5) inhibits [this gene product] [DEPOD, Kinexus, SIGNOR; PMID 16954377]
AR (Androgen receptor) regulates transcription of [this gene product] [HTRIdb; PMID 20610535]
FOXP3 (Forkhead box protein P3) regulates transcription of [this gene product] [HTRIdb; PMID 20554955]
Phosphorylation at Tyr15 by FGFR3 [PhosphoSite, REACH, SIGNOR; PMID 30782830]
Dephosphorylation at Thr157 by PPP2CA [SIGNOR; PMID 15988018]; PPP5C [DEPOD, SIGNOR; PMID 16954377]
Phosphorylation at Thr157 by CDK7 [HPRD, KEA, PhosphoSite, phosphoELM; PMID 10699974, 15988018]; CDK20 [HPRD, KEA, PhosphoSite, SIGNOR, phosphoELM; PMID 16954377, 15988018]; PPP2CA [SIGNOR; PMID 15988018]; PPP5C [KEA, SIGNOR; PMID 16954377]
Dephosphorylation at Tyr159 by PPP2CA [SIGNOR; PMID 15988018]
Phosphorylation at Tyr159 by [this gene product] [HPRD, KEA, PhosphoSite, SIGNOR, phosphoELM; PMID 10699974, 15988018]; PPP2CA [SIGNOR; PMID 15988018]
Binding partners, no direction known: FKBP5 [HINT, IntAct; PMID 32707033, 33961781]; HSP90AB1 [HINT, IntAct, Lit-BM-17; PMID 32707033, 22939624]

Intercellular roles and location: intracellular, receptor

Target: CILK1
Identifier: Q9UPZ9
Protein name: Serine/threonine-protein kinase ICK